EC 2.7.11.11: cAMP-dependent protein kinase (BRENDA) (part 8 of 9)

Protein in Caenorhabditis elegans: kin-1 (P21137) [Gross 1990]; genes kin-1 and F47F2.1b encode two PK-A-like catalytic subunits [Bowen 2006]; single genes encode the catalytic (C) subunit (kin-1), the regulatory (R) subunit (kin-2) and an A-kinase anchor protein (AKAP) [Pastok 2013]
Cofactors in Caenorhabditis elegans: cAMP (dependent on) [Gross 1990]
Localisation in Caenorhabditis elegans: cytosol [Gross 1990]
Source tissue in Caenorhabditis elegans: embryo [Gross 1990]; larva [Gross 1990]; expressed at a low level in cytosolic and particulate compartments during embryogenesis. As the nematodes progress from late embryonic stages to the newly hatched, first larval stage, C subunit content increases 15fold. High levels of C subunits are observed in several subsequent larval and adult stages of development [Gross 1990]; egg [Bowen 2006]; expression of the genes kin-1 and F47F2.1b encoding two PK-A-like catalytic subunits during development in mixed stage populations, overview [Bowen 2006]
Subunits in Caenorhabditis elegans: MW of the catalytic subunit C is 39000-41000 Da [Gross 1990]; x * 41000-44000, SDS-PAGE [Bowen 2006]; dimer (in Caenorhabditis elegans, in addition to tetrameric (R2C2) PK-A holoenzymes, there is also a sub-population of dimeric (RC) PK-A enzymes that are not tethered by AKAPs) [Pastok 2013]; the enzyme contains the catalytic C subunit, the regulatory R subunit and an A-kinase anchor protein encoded by single genes kin-1, kin-2, and AKAP, respectively. R-subunit isoforms containing exon B- or exon Q-encoded polypeptide sequences lack the dimerisation/docking domains conventionally seen in R-subunits, and are unlikely to participate in the formation of tetrameric PK-A holoenzymes and are, additionally, unlikely to interact with AKAP(s) [Pastok 2013]; tetramer (in Caenorhabditis elegans, in addition to tetrameric (R2C2) PK-A holoenzymes, there is also a sub-population of dimeric (RC) PK-A enzymes that are not tethered by AKAPs) [Pastok 2013]
Cloning in Caenorhabditis elegans: genes kin-1 and F47F2.1b encode two PK-A-like catalytic subunits, DNA and amino acid sequence determination and analysis, expression profiles [Bowen 2006]; DNA and amino acid sequence determination and analysis, PK-A R-subunit exons and introns, modified version of that published in WormBase, overview.Gene models R07E4.6a, R07E4.6b, and R07E4.6q, encoding isoforms A, B, and Q, RT-PCR expression analysis [Pastok 2013]
Names used in Caenorhabditis elegans: cAMP-dependent protein kinase catalytic subunit [Gross 1990]; PK-A [Bowen 2006, Pastok 2013]; protein kinase A [Bowen 2006, Pastok 2013]

Protein in Schizosaccharomyces pombe: pka1 (P40376) [Maeda 1994, Yu 1994]; pka1 (P40376) (catalytic PKA subunit Pka1p) [Matsuo 2008]; studied in [Matsuo 2017]
Natural substrates and products in Schizosaccharomyces pombe: ATP + a protein -> ADP + phosphorylated protein [Matsuo 2017]
Cofactors in Schizosaccharomyces pombe: cAMP (dependent on) [Maeda 1994, Yu 1994]; ATP [Matsuo 2008]; cAMP (nuclear localization is dependent on cAMP) [Matsuo 2008]
Function in Schizosaccharomyces pombe: metabolism (the enzyme is essential for tolerance to exogenous CaCl2 through the regulation of the transcriptional regulator Prz1) [Matsuo 2017]
Localisation in Schizosaccharomyces pombe: cytoplasm (diffusely present in the cytoplasm under normal growth conditions) [Matsuo 2008]; nucleus (concentrated in the nucleus under normal growth conditions) [Matsuo 2008]; cytoplasm [Matsuo 2017]
Subunits in Schizosaccharomyces pombe: the product of pka1 is a catalytic subunit of protein kinase A [Maeda 1994]
Names used in Schizosaccharomyces pombe: cAMP-dependent protein kinase catalytic subunit [Maeda 1994, Yu 1994]; Cgs1p (regulatory PKA subunit) [Matsuo 2008]; cyclic AMP-dependent protein kinase [Matsuo 2008]; PKA [Matsuo 2008]; Pka1p (catalytic PKA subunit) [Matsuo 2008]; Pka1 [Matsuo 2017]

Protein in Trypanosoma cruzi: studied in [Bao 2008]
Substrates and products in Trypanosoma cruzi: ATP + aquaporin -> ADP + phosphorylated aquaporin [Bao 2008]; ATP + ATPase -> ADP + phosphorylated ATPase [Bao 2008]; ATP + class III phosphatidylinositol 3-phosphate kinase -> ADP + phosphorylated class III phosphatidylinositol 3-phosphate kinase [Bao 2008]; ATP + DNA excision repair protein -> ADP + phosphorylated DNA excision repair protein [Bao 2008]; ATP + extracellular signal-regulated kinase -> ADP + phosphorylated extracellular signal-regulated kinase [Bao 2008]; ATP + hemagglutin-tagged PKI peptide -> ADP + phosphorylated hemagglutin-tagged PKI peptide [Bao 2008]; ATP + hexokinase -> ADP + phosphorylated hexokinase [Bao 2008]; ATP + phosphatidylinositol 3-kinase -> ADP + phosphorylated phosphatidylinositol 3-kinase [Bao 2008]
Cofactors in Trypanosoma cruzi: ATP [Bao 2008]; cAMP (dependent) [Bao 2008]
Inhibitors (-) in Trypanosoma cruzi: H-89 (0.01 mM) [Bao 2008]; PKI (PKA inhibitor containing a specific PKA pseudosubstrate RRNA) [Bao 2008]
Source tissue in Trypanosoma cruzi: epimastigote [Bao 2008]
Cloning in Trypanosoma cruzi: expressed in Saccharomyces cerevisiae [Bao 2008]
Names used in Trypanosoma cruzi: PKA [Bao 2008]; PKAc (catalytic subunit of protein kinase A) [Bao 2008]; protein kinase A [Bao 2008]

Protein in Mammalia: studied in [Johnson 1996]
Reaction and mechanism in Mammalia: ATP + a [protein]-(L-serine/L-threonine) = ADP + a [protein]-(L-serine/L-threonine) phosphate (catalytic site structure, Asp166 is the catalytic base invariant in all kinases, activation mechanism, overview) [Johnson 1996]
Natural substrates and products in Mammalia: ATP + a protein -> ADP + a phosphoprotein (the enzyme is a key player in cellular responses to the second messenger cAMP) [Johnson 1996]
Substrates and products in Mammalia: ATP + a protein -> ADP + a phosphoprotein (phosphorylates nuclear proteins important for gene replication) [Johnson 1996]
Cofactors in Mammalia: ATP (binding site structure: spans both lobes, the N-terminal beta-sheet and C-terminal alpha-helix of the core scaffold, binding of ATP and release of ADP in the open enzyme conformation, residues Asp184, Lys72, and Asp166 are involved, schematic overview) [Johnson 1996]
Metals and ions in Mammalia: Mg2+ (activates the enzyme, binds to beta- and gamma-phosphate of ATP and to Asp184) [Johnson 1996]
Activators (+) in Mammalia: cAMP (required for activity, activation is mediated by binding of cAMP to the regulatory subunits, causing release of the catalytic subunits) [Johnson 1996]
Inhibitors (-) in Mammalia: adenosine 5'-(beta,gamma-Imino)triphosphate (binding structure at the ATP binding site) [Johnson 1996]
Localisation in Mammalia: cytoplasm (primarily, enzyme can migrate to the nucleus upon activation) [Johnson 1996]; nucleus (enzyme can migrate from the cytoplasm to the nucleus upon activation) [Johnson 1996]
Post-translational modification in Mammalia: phosphoprotein (autophosphorylation at Thr197 required for activation) [Johnson 1996]
Subunits in Mammalia: the enzyme possesses a regulatory and a catalytic subunit, 2 lobes are comprised in the core scaffold, the N-terminal beta-sheet and C-terminal alpha-helix lobe, which are joined by a polypeptide chain, the active is located at the interface of the 2 lobes [Johnson 1996]; tetramer (alpha2beta2, the tetramer is inactive, binding of ATP causes release of the 2 catalytic subunits in active conformation) [Johnson 1996]
Crystal structure in Mammalia: crystallization in active conformation [Johnson 1996]
Names used in Mammalia: cAPK [Johnson 1996]; cyclic AMP-dependent kinase [Johnson 1996]

Protein in Apis mellifera: pkar2 (Q6ZXJ1) [Leboulle 2004]
Substrates and products in Apis mellifera: ATP + phosphatase inhibitor PKI -> ADP + phosphorylated phosphatase inhibitor PKI [Leboulle 2004]
Cofactors in Apis mellifera: ATP [Leboulle 2004]
Metals and ions in Apis mellifera: Mg2+ [Leboulle 2004]
Activators (+) in Apis mellifera: cAMP (dependent on, acts synergistically with cGMP, binding site domain structure on the regulatory subunit RII) [Leboulle 2004]; cGMP (activates, acts synergistically with cAMP) [Leboulle 2004]; phosphate-binding cassettes PCB of domain A and B of the regulatory subunits [Leboulle 2004]
Source tissue in Apis mellifera: brain [Leboulle 2004]
Subunits in Apis mellifera: structure, deduced from DNA and amino acid sequence, analysis and comparison [Leboulle 2004]
pH optimum in Apis mellifera: 7.5 (assay at) [Leboulle 2004]
Temperature optimum in Apis mellifera: 20 °C (assay at) [Leboulle 2004]
Cloning in Apis mellifera: regulatory subunit RII, DNA sequence determination and analysis, phylogenetic analysis [Leboulle 2004]
Purification in Apis mellifera: PKAII holoenzyme from bee brain by ion exchange, adsorption, and cAMP-affinity chromatography, thereby dissociation of regulatory and catalytic subunits, and reconstitution [Leboulle 2004]
Renaturation in Apis mellifera: reconstitution of holoenzyme from purified subunits in 50 mM Tris-HCl, pH 7.8, 1 mM EDTA, 1 mM EGTA, 10 mM 2-mercaptoethanol, and 0.1 M NaCl [Leboulle 2004]
Names used in Apis mellifera: PKAII [Leboulle 2004]; protein kinase A type II [Leboulle 2004]

Protein in Amblyomma hebraeum: male ticks, three isozymes [Tabish 2006]
Natural substrates and products in Amblyomma hebraeum: the enzyme plays a central role in regulation of diverse aspects of cellular activity, especially in the controlling of maturation of spermatids [Tabish 2006]
Source tissue in Amblyomma hebraeum: malpighian tubule [Tabish 2006]; midgut [Tabish 2006]; ubiquitous expression of all three isozymes with isozyme C1 showing the highst expression levels in all tissues [Tabish 2006]; salivary gland [Tabish 2006]; spermatid (immature) [Tabish 2006]; testis [Tabish 2006]
Post-translational modification in Amblyomma hebraeum: lipoprotein (isozyme C1 cotains a consensus sequence for N-myristoylation) [Tabish 2006]
Subunits in Amblyomma hebraeum: x * 40600, isozyme C1, x * 48200, isozyme C2, x * 52500, isozyme C3 [Tabish 2006]
Molecular weight in Amblyomma hebraeum: 40600 Da (x * 40600, isozyme C1, x * 48200, isozyme C2, x * 52500, isozyme C3) [Tabish 2006]; 48200 Da (x * 40600, isozyme C1, x * 48200, isozyme C2, x * 52500, isozyme C3) [Tabish 2006]; 52500 Da (x * 40600, isozyme C1, x * 48200, isozyme C2, x * 52500, isozyme C3) [Tabish 2006]
Cloning in Amblyomma hebraeum: DNA and amino acid sequence determination of three isozymes resulting from alternative 5'-splicing [Tabish 2006]
Names used in Amblyomma hebraeum: PK-A [Tabish 2006]; protein kinase A [Tabish 2006]

Protein in Yarrowia lipolytica: C3W7W0, RKA1 (F2XG10) (C3W7W0: catalytic subunit, gene TPK1; strains PO1a and AC11, genes TPK1 and RKA1 encoding catalytic and regulatory subunits; RKA1 (F2XG10): regulatory subunit, gene RKA1; strains PO1a and AC11, genes TPK1 and RKA1 encoding catalytic and regulatory subunits) [Kronberg 2011]
Metals and ions in Yarrowia lipolytica: Mg2+ (required) [Kronberg 2011]
Post-translational modification in Yarrowia lipolytica: phosphoprotein (the catalytic subunits phosphorylate the regulatory subunits) [Kronberg 2011]
Subunits in Yarrowia lipolytica: dimer (1 * 42800, about, regulatory subunit, + 1 x 39000, catalytic subunit, sequence calculation) [Kronberg 2011]; monomer (1 * 48000, isolated recombinant His-tagged regulatory subunit, SDS-PAGE) [Kronberg 2011]
Molecular weight in Yarrowia lipolytica: 42800 Da (1 * 42800, about, regulatory subunit, + 1 x 39000, catalytic subunit, sequence calculation) [Kronberg 2011]; 48000 Da (1 * 48000, isolated recombinant His-tagged regulatory subunit, SDS-PAGE) [Kronberg 2011]; 90000 Da (holoenzyme, gel filtration) [Kronberg 2011]
pH optimum in Yarrowia lipolytica: 7.5 (assay at) [Kronberg 2011]
Temperature optimum in Yarrowia lipolytica: 30 °C (assay at) [Kronberg 2011]
pI in Yarrowia lipolytica: 5.18 (regulatory subunit, sequence calculation) [Kronberg 2011]
Cloning in Yarrowia lipolytica: gene RKA1, regulatory subunit, located in the F chromosome, expression of His6-tagged R subunit in Escherichia coli strain BL21(DE3) [Kronberg 2011]; gene TPK1 [Kronberg 2011]
Purification in Yarrowia lipolytica: native catalytic subunit from by anion exchange and cAMP affinity chromatography [Kronberg 2011]; recombinant His6-tagged R subunit from Escherichia coli strain BL21(DE3) by cobalt affinity chromatography [Kronberg 2011]
Names used in Yarrowia lipolytica: PKA [Kronberg 2011]

Protein in Danio rerio: studied in [Lombardo 2007, Nedvetsky 2016]
Natural substrates and products in Danio rerio: ATP + cellular nucleic acid binding protein -> ADP + phosphorylated cellular nucleic acid binding protein (CNBP performs a fine tune expression regulation of a group of target including c-myc, during vertebrate embryogenesis, different phosphorylation patterns at different development al stages, overview) [Lombardo 2007]; ATP + a protein -> ADP + phosphorylated protein [Nedvetsky 2016]
Substrates and products in Danio rerio: ATP + cellular nucleic acid binding protein -> ADP + phosphorylated cellular nucleic acid binding protein (i.e. CNBP, a zinc finger protein, phosphorylation at multiple sites, putative phosphorylation sites are residues Ser4, Thr56, Ser70, and Ser158, substrate is recombinant GST- or His6-tagged CNBP) [Lombardo 2007]
Cofactors in Danio rerio: ATP [Lombardo 2007]
Metals and ions in Danio rerio: Mg2+ [Lombardo 2007]
Activators (+) in Danio rerio: cAMP [Lombardo 2007]
Inhibitors (-) in Danio rerio: H-89 (i.e. N-[2-(p-bromocinnamylamino)ethyl]-5-isoquinoline sulfonamide) [Lombardo 2007]
Function in Danio rerio: malfunction (enzyme inhibition leads to hypersprouting as a result of an increased number of tip cells) [Nedvetsky 2016]; physiological function (endothelial cAMP-dependent protein kinase A activity is essential for vascular development, specifically regulating the transition from sprouting to stabilization of nascent vessels. The4 enzyme regulates angiogenesis by modulating tip cell behavior in a Notch-independent manner) [Nedvetsky 2016]
Source tissue in Danio rerio: embryo (enzyme activity at different developmental stages, overview) [Lombardo 2007]; embryo [Nedvetsky 2016]; endothelium [Nedvetsky 2016]
Names used in Danio rerio: PKA [Lombardo 2007, Nedvetsky 2016]; cAMP-dependent protein kinase A [Nedvetsky 2016]

Protein in Toxoplasma gondii: studied in [Kurokawa 2011]
Inhibitors (-) in Toxoplasma gondii: inhibitor H89 (ATP competitive chemical inhibitor H89) [Kurokawa 2011]; protein kinase inhibitor (natural peptide inhibitor PKI from Bos taurus) [Kurokawa 2011]
Function in Toxoplasma gondii: physiological function (PKA plays an important role in the growth of tachyzoites) [Kurokawa 2011]
Source tissue in Toxoplasma gondii: tachyzoite [Kurokawa 2011]
Post-translational modification in Toxoplasma gondii: phosphoprotein (autophosphorylation of PKA catalytic subunit is necessary for its enzymatic activation and interaction with PKA regulatory subunits) [Kurokawa 2011]
Subunits in Toxoplasma gondii: x * 69000, recombinant GST-tagged TgPKA catalytic subunit, SDS-PAGE [Kurokawa 2011]
Molecular weight in Toxoplasma gondii: 69000 Da (x * 69000, recombinant GST-tagged TgPKA catalytic subunit, SDS-PAGE) [Kurokawa 2011]
Temperature optimum in Toxoplasma gondii: 37 °C (assay at) [Kurokawa 2011]
Cloning in Toxoplasma gondii: expression of the TgPKA catalytic subunit as GST-tagged protein in the wheat germ cell-free protein synthesis system [Kurokawa 2011]
Purification in Toxoplasma gondii: recombinant GST-tagged TgPKA catalytic subunit from wheat germ cell-free protein synthesis system by glutathione affinity chromatography [Kurokawa 2011]
Names used in Toxoplasma gondii: cAMP dependent protein kinase [Kurokawa 2011]; PKA [Kurokawa 2011]

Protein in Zea mays: studied in [Loog 2005]
Substrates and products in Zea mays: ATP + L-pyruvate kinase -> ADP + phosphorylated L-pyruvate kinase (recombinant rat protein substrate expressed in Escherichia coli, phosphorylation at Ser12, activity of catalytic PKA subunit) [Loog 2005]; ATP + RRASVA -> ADP + RRA-phosphoserine-VA (pyruvate kinase-derived peptide substrate comprising the phosphorylation site around Ser12 of the protein, activity of catalytic PKA subunit) [Loog 2005]; substrate specificity profile utilizing L-pyruvate kinase mutants and pyruvate kinase-derived peptide substrate mutants, mutated to different amino acids at positions 9,10, and 13, as protein substrates, overview [Loog 2005]
Cofactors in Zea mays: ATP [Loog 2005]
Metals and ions in Zea mays: Mg2+ [Loog 2005]
Activators (+) in Zea mays: cAMP (dependent on) [Loog 2005]
KM in Zea mays: 0.021 mM for RRASVA (pH 7.5, 25°C, catalytic subunit) [Loog 2005]
pH optimum in Zea mays: 7.5 (assay at) [Loog 2005]
Temperature optimum in Zea mays: 25 °C (assay at) [Loog 2005]
Names used in Zea mays: PKA [Loog 2005]; protein kinase A [Loog 2005]

Protein in Heteropneustes fossilis: catfish, female [Chaube 2005]
Natural substrates and products in Heteropneustes fossilis: ATP + tyrosine hydroxylase -> ADP + phosphorylated tyrosine hydroxylase (enzyme is involved in the signal transduction regulatory mechanism in the triiodothyronine T3-activation of forebrain tyrosine hydroxylase) [Chaube 2005]
Substrates and products in Heteropneustes fossilis: ATP + tyrosine hydroxylase -> ADP + phosphorylated tyrosine hydroxylase [Chaube 2005]
Cofactors in Heteropneustes fossilis: ATP [Chaube 2005]
Metals and ions in Heteropneustes fossilis: Mg2+ [Chaube 2005]
Activators (+) in Heteropneustes fossilis: cAMP (dependent on) [Chaube 2005]; enzyme stimulation via increase of cAMP level trough 1-methyl-3-isobutylxanthine or theophylline [Chaube 2005]
Inhibitors (-) in Heteropneustes fossilis: H-89 (PKA inhibitor) [Chaube 2005]
Source tissue in Heteropneustes fossilis: forebrain [Chaube 2005]; hypothalamus [Chaube 2005]; telencephalon [Chaube 2005]
Names used in Heteropneustes fossilis: cyclic AMP-protein kinase A [Chaube 2005]

Protein in Sus scrofa: studied in [Calabokis 2016, Araujo 2020]
Natural substrates and products in Sus scrofa: ATP + a protein -> ADP + phosphorylated protein [Calabokis 2016]
Substrates and products in Sus scrofa: ATP + Kemptide -> ADP + phosphorylated Kemptide [Araujo 2020]
Inhibitors (-) in Sus scrofa: Trypanosoma equiperdum PKA regulatory subunit-like protein (uncompetitive or anticompetitive inhibitor) [Araujo 2020]
Ki in Sus scrofa: 0.00117 mM for Trypanosoma equiperdum PKA regulatory subunit-like protein (pH and temperature not specified in the publication) [Araujo 2020]
Source tissue in Sus scrofa: heart [Calabokis 2016, Araujo 2020]
Subunits in Sus scrofa: x * 55000, SDS-PAGE [Calabokis 2016]
Molecular weight in Sus scrofa: 55000 Da (x * 55000, SDS-PAGE) [Calabokis 2016]
Cloning in Sus scrofa: expressed in Escherichia coli BL21(DE3) cells [Calabokis 2016]
Purification in Sus scrofa: DEAE-Sepharose column chromatography, and gel filtration [Calabokis 2016]
Names used in Sus scrofa: PKA-R (regulatory subunit) [Calabokis 2016]

Protein in Dictyostelium discoideum: pkaC (P34099) [Anjard 1993, Burki 1991, Mann 1992]
Natural substrates and products in Dictyostelium discoideum: enzyme plays an essential role during differentiation and fruit morphogenesis in Dictyostelium discoideum [Anjard 1993]
Cofactors in Dictyostelium discoideum: cAMP (dependent on) [Anjard 1993, Burki 1991, Mann 1992]
Subunits in Dictyostelium discoideum: PkaC is a catalytic subunit of the Dictyostelium discoideum cAPK [Anjard 1993]
Cloning in Dictyostelium discoideum: isolation of cDNA [Burki 1991]; expression of the catalytic subunit DdPK3 in Escherichia coli [Mann 1992]
Names used in Dictyostelium discoideum: cAMP-dependent protein kinase catalytic subunit [Anjard 1993, Burki 1991, Mann 1992]; cAPK [Anjard 1993]

Protein in Cavia porcellus: studied in [Sato 2005]
Natural substrates and products in Cavia porcellus: the enzyme activates NS1619-induced flavoprotein oxidation modulating mitochondrial Ca2+-activated K+ channels, mechanism of the cardioprotective effect and modulation by PKA, overview [Sato 2005]
Activators (+) in Cavia porcellus: 8-bromo-cAMP [Sato 2005]; cAMP [Sato 2005]; forskolin [Sato 2005]
Source tissue in Cavia porcellus: heart [Sato 2005]; myocyte (ventricular) [Sato 2005]
Names used in Cavia porcellus: protein kinase A [Sato 2005]

Protein in Exserohilum turcicum: studied in [Shen 2013]
Function in Exserohilum turcicum: malfunction (catalytic subunit of cAMP-dependent protein kinase A silencing results in reduced conidiation and conidium morphogenesis) [Shen 2013]; physiological function (the catalytic subunit of cAMP-dependent protein kinase A contributes to conidiation and and is required for early invasion in the phytopathogenic fungus. It is an important regulator of pathogenesis and disease severity during fungus-host interactions. The catalytic subunit is essential for melanin biosynthesis) [Shen 2013]
Source tissue in Exserohilum turcicum: mycelium [Shen 2013]
Variants in Exserohilum turcicum: silencing of pKA using a constructed PKA-C-silencing vector [Shen 2013]
Cloning in Exserohilum turcicum: DNA and amino acid sequence determination and analysis of the catalytic subunit, sequence comparison [Shen 2013]
Names used in Exserohilum turcicum: cAMP-dependent protein kinase A [Shen 2013]; PKA [Shen 2013]

Protein in Trypanosoma equiperdum: TEOVI_000160300 (A0A068EPY7) [Calabokis 2016]; TEOVI_000160300 (A0A068EPY7) (protein kinase A regulatory subunit) [Araujo 2020]
Natural substrates and products in Trypanosoma equiperdum: ATP + a protein -> ADP + phosphorylated protein [Calabokis 2016]
Subunits in Trypanosoma equiperdum: x * 57000, SDS-PAGE [Calabokis 2016]
Molecular weight in Trypanosoma equiperdum: 57000 Da (x * 57000, SDS-PAGE) [Calabokis 2016]
Cloning in Trypanosoma equiperdum: expressed in Escherichia coli BL21(DE3) cells [Calabokis 2016]
Purification in Trypanosoma equiperdum: DEAE-Sepharose column chromatography, and gel filtration [Calabokis 2016]
Names used in Trypanosoma equiperdum: PKA-R (regulatory subunit) [Calabokis 2016]

Protein in Caenorhabditis briggsae: genes kin-1 and F47F2.1b encode two PK-A-like catalytic subunits [Bowen 2006]
Source tissue in Caenorhabditis briggsae: egg [Bowen 2006]; expression of the genes kin-1 and F47F2.1b encoding two PK-A-like catalytic subunits during development in mixed stage populations, overview [Bowen 2006]
Subunits in Caenorhabditis briggsae: x * 41000-44000, SDS-PAGE [Bowen 2006]
Cloning in Caenorhabditis briggsae: genes kin-1 and F47F2.1b encode two PK-A-like catalytic subunits, DNA and amino acid sequence determination and analysis, expression profiles [Bowen 2006]
Names used in Caenorhabditis briggsae: PK-A [Bowen 2006]; protein kinase A [Bowen 2006]

Protein in Aspergillus fumigatus: studied in [Grosse 2008]
Natural substrates and products in Aspergillus fumigatus: elevated PKA activity results in activation of stress-associated proteins and of enzymes involved in protein biosynthesis and glucose catabolism, in contrast, proteins which are involved in nucleotide and amino acid biosynthesis are downregulated [Grosse 2008]
Substrates and products in Aspergillus fumigatus: ATP + Kemptide -> ADP + Kemptide phosphate [Grosse 2008]
Cofactors in Aspergillus fumigatus: ATP [Grosse 2008]
Cloning in Aspergillus fumigatus: the catalytic subunit of PKA (pkaC1) is overexpressed in Aspergillus fumigatus, strains overexpressing pkaC1 show high PKA activity, reduced growth, sporulation deficiency, and formation of a dark pigment in the mycelium [Grosse 2008]
Names used in Aspergillus fumigatus: PKA [Grosse 2008]; protein kinase A [Grosse 2008]

Protein in Komagataella pastoris JC100: studied in [Frajnt 2003]
Substrates and products in Komagataella pastoris JC100: ATP + casein -> ADP + phosphorylated casein (enzyme activity is preferably activated by cAMP, 25% lower activity with cGMP) [Frajnt 2003]; ATP + histone H2A -> ADP + phosphorylated histone H2A (enzyme activity is preferably activated by cAMP, 40% lower activity with cGMP) [Frajnt 2003]; ATP + histone H3S -> ADP + phosphorylated histone H3S (enzyme activity is preferably activated by cAMP, 60% lower activity with cGMP) [Frajnt 2003]; ATP + ribosomal protein S6 -> ADP + phosphorylated ribosomal protein S6 (substrate from purified Saccharomyces cerevisiae ribosomes, enzyme activity is preferably activated by cAMP, lower activity with cGMP) [Frajnt 2003]; the enzyme performs autophosphorylation, substrate specificity depends on activating agents cAMP or cGMP, overview [Frajnt 2003]

Protein in Alligator mississippiensis / Anolis carolinensis / Aquila chrysaetos / Callorhinchus milii / Gallus gallus: studied in [Soberg 2017]
Function in Alligator mississippiensis / Anolis carolinensis / Aquila chrysaetos / Callorhinchus milii / Gallus gallus: evolution (exploration and elucidation of the evolution of the alternative 5' exons and the splicing pattern giving rise to the numerous PKA catalytic subunit isoforms. Alignment of the segments encoded by Calpha1- and Cbeta1-specific 5'exons) [Soberg 2017]
Names used in Alligator mississippiensis / Anolis carolinensis / Aquila chrysaetos / Callorhinchus milii / Gallus gallus: 3',5'-cyclic adenosine monophosphate-dependent protein kinase [Soberg 2017]; cAMP-dependent protein kinase [Soberg 2017]; PKA [Soberg 2017]; protein kinase A [Soberg 2017]

References:
[Johnson 1996] Johnson, L.N.; Noble, M.E.M.; Owen, D.J. Active and inactive protein kinases: structural basis for regulation (1996), Cell, 85, 149-158.
[Gross 1990] Gross, R.E.; Bagchi, S.; Lu, X.; Rubin, C.S. Cloning, characterization, and expression of the gene for the catalytic subunit of cAMP-dependent protein kinase in Caenorhabditis elegans. Identification of highly conserved and unique isoforms generated by alternative splicing (1990), J. Biol. Chem., 265, 6896-6907.
[Anjard 1993] Anjard, C.; Etchebehere, L.; Pinaud, S.; Veron, M.; Reymond, C.D. An unusual catalytic subunit for the cAMP-dependent protein kinase of Dictyostelium discoideum (1993), Biochemistry, 32, 9532-9538.
[Burki 1991] Burki, E.; Anjard, C.; Scholder, J.C.; Reymond, C.D. Isolation of two genes encoding putative protein kinases regulated during Dictyostelium discoideum development (1991), Gene, 102, 57-65.
[Mann 1992] Mann, S.K.; Yonemoto, W.M.; Taylor, S.S.; Firtel, R.A. DdPK3, which plays essential roles during Dictyostelium development, encodes the catalytic subunit of cAMP-dependent protein kinase (1992), Proc. Natl. Acad. Sci. USA, 89, 10701-10705.
[Maeda 1994] Maeda, T.; Watanabe, Y.; Kunitomo, H.; Yamamoto, M. Cloning of the pka1 gene encoding the catalytic subunit of the cAMP-dependent protein kinase in Schizosaccharomyces pombe (1994), J. Biol. Chem., 269, 9632-9637.
[Yu 1994] Yu, G.; Li, J.; Young, D. The Schizosaccharomyces pombe pka1 gene, encoding a homolog of cAMP-dependent protein kinase (1994), Gene, 151, 215-220.
[Frajnt 2003] Frajnt, M.; Cytrynska, M.; Jakubowicz, T. The effect of cAMP and cGMP on the activity and substrate specificity of protein kinase A from methylotrophic yeast Pichia pastoris (2003), Acta Biochim. Pol., 50, 1111-1118.
[Loog 2005] Loog, M.; Oskolkov, N.; O'Farrell, F.; Ek, P.; Järv, J. Comparison of cAMP-dependent protein kinase substrate specificity in reaction with proteins and synthetic peptides (2005), Biochim. Biophys. Acta, 1747, 261-266.
[Sato 2005] Sato, T.; Saito, T.; Saegusa, N.; Nakaya, H. Mitochondrial Ca2+-activated K+ channels in cardiac myocytes: a mechanism of the cardioprotective effect and modulation by protein kinase A (2005), Circulation, 111, 198-203.
[Leboulle 2004] Leboulle, G.; Muller, U. Synergistic activation of insect cAMP-dependent protein kinase A (type II) by cyclicAMP and cyclicGMP (2004), FEBS Lett., 576, 216-220.
[Chaube 2005] Chaube, R.; Joy, K.P. Cyclic AMP-protein kinase A and protein kinase C mediate in vitro T activation of brain tyrosine hydroxylase in the female catfish Heteropneustes fossilis (2005), J. Neuroendocrinol., 17, 91-96.
[Bowen 2006] Bowen, L.C.; Bicknell, A.V.; Tabish, M.; Clegg, R.A.; Rees, H.H.; Fisher, M.J. Expression of multiple isoforms of the cAMP-dependent protein kinase (PK-A) catalytic subunit in the nematode, Caenorhabditis elegans (2006), Cell. Signal., 18, 2230-2237.
[Lombardo 2007] Lombardo, V.A.; Armas, P.; Weiner, A.M.; Calcaterra, N.B. In vitro embryonic developmental phosphorylation of the cellular nucleic acid binding protein by cAMP-dependent protein kinase, and its relevance for biochemical activities (2007), FEBS J., 274, 485-497.
[Tabish 2006] Tabish, M.; Clegg, R.A.; Turner, P.C.; Jonczy, J.; Rees, H.H.; Fisher, M.J. Molecular characterisation of cAMP-dependent protein kinase (PK-A) catalytic subunit isoforms in the male tick, Amblyomma hebraeum (2006), Mol. Biochem. Parasitol., 150, 330-339.
[Grosse 2008] Grosse, C.; Heinekamp, T.; Kniemeyer, O.; Gehrke, A.; Brakhage, A.A. Protein kinase A regulates growth, sporulation, and pigment formation in Aspergillus fumigatus (2008), Appl. Environ. Microbiol., 74, 4923-4933.
[Matsuo 2008] Matsuo, Y.; McInnis, B.; Marcus, S. Regulation of the subcellular localization of cyclic AMP-dependent protein kinase in response to physiological stresses and sexual differentiation in the fission yeast Schizosaccharomyces pombe (2008), Eukaryot. Cell, 7, 1450-1459.
[Bao 2008] Bao, Y.; Weiss, L.M.; Braunstein, V.L.; Huang, H. Role of protein kinase A in Trypanosoma cruzi (2008), Infect. Immun., 76, 4757-4763.
[Kronberg 2011] Kronberg, F.; Giacometti, R.; Ruiz-Herrera, J.; Passeron, S. Characterization of the regulatory subunit of Yarrowia lipolytica cAMP-dependent protein kinase. Evidences of a monomeric protein (2011), Arch. Biochem. Biophys., 509, 66-75.
[Pastok 2013] Pastok, M.W.; Prescott, M.C.; Dart, C.; Murray, P.; Rees, H.H.; Fisher, M.J. Structural diversity of the cAMP-dependent protein kinase regulatory subunit in Caenorhabditis elegans (2013), Cell. Signal., 25, 168-177.
[Shen 2013] Shen, S.; Hao, Z.M.; Gu, S.Q.; Wang, J.J.; Cao, Z.Y.; Li, Z.Y.; Wang, Q.; Li, P.; Hao, J.; Dong, J.G. The catalytic subunit of cAMP-dependent protein kinase A StPKA-c contributes to conidiation and early invasion in the phytopathogenic fungus Setosphaeria turcica (2013), FEMS Microbiol. Lett., 343, 135-144.
[Kurokawa 2011] Kurokawa, H.; Kato, K.; Iwanaga, T.; Sugi, T.; Sudo, A.; Kobayashi, K.; Gong, H.; Takemae, H.; Recuenco, F.C.; Horimoto, T.; Akashi, H. Identification of Toxoplasma gondii cAMP dependent protein kinase and its role in the tachyzoite growth (2011), PLoS ONE, 6, e22492.
[Matsuo 2017] Matsuo, Y.; Kawamukai, M. cAMP-dependent protein kinase involves calcium tolerance through the regulation of Prz1 in Schizosaccharomyces pombe (2017), Biosci. Biotechnol. Biochem., 81, 231-241.
[Nedvetsky 2016] Nedvetsky, P.I.; Zhao, X.; Mathivet, T.; Aspalter, I.M.; Stanchi, F.; Metzger, R.J.; Mostov, K.E.; Gerhardt, H. cAMP-dependent protein kinase A (PKA) regulates angiogenesis by modulating tip cell behavior in a Notch-independent manner (2016), Development, 143, 3582-3590.
[Calabokis 2016] Calabokis, M.; Gonzalez, Y.; Merchan, A.; Escalona, J.L.; Araujo, N.A.; Sanz-Rodriguez, C.E.; Cywiak, C.; Spencer, L.M.; Martinez, J.C.; Bubis, J. Immunological identification of a cAMP-dependent protein kinase regulatory subunit-like protein from the Trypanosoma equiperdum TeAp-N/D1 isolate (2016), J. Immunoassay Immunochem., 37, 485-514.
[Araujo 2020] Araujo, N.A.; Rincon, M.; Vonasek, E.; Calabokis, M.; Bubis, J. Biochemical characterization of the cAMP-dependent protein kinase regulatory subunit-like protein from Trypanosoma equiperdum, detection of its inhibitory activity, and identification of potential interacting proteins (2020), Biochimie, 168, 110-123 .
[Soberg 2017] Soberg, K.; Moen, L.V.; Skalhegg, B.S.; Laerdahl, J.K. Evolution of the cAMP-dependent protein kinase (PKA) catalytic subunit isoforms (2017), PLoS ONE, 12, e0181091 .